MNXR134943: 6-methyl-trans-hept-2-enoyl-ACP:NAD+ oxidoreductase (A-specific)

Reaction: NADH (MNXM10) + 6-methyl-trans-hept-2-enoyl-ACP (MNXM8196) = 6-methyl-heptanoyl-ACP (MNXM8194) + NAD(+) (MNXM8)
Not balanced or not checked.
Compounds:
- NADH (MNXM10; chebi:57945), C21H27N7O14P2, charge -2, SMILES NC(=O)C1=CN([C@@H]2O[C@H](COP(=O)([O-])OP(=O)([O-])OC[C@H]3O[C@@H](N4C=NC5=C4N=CN=C5N)[C@H](O)[C@@H]3O)[C@@H](O)[C@H]2O)C=CC1
- 6-methyl-trans-hept-2-enoyl-ACP (MNXM8196; seedM:cpd11552)
- 6-methyl-heptanoyl-ACP (MNXM8194; seedM:cpd11553)
- NAD(+) (MNXM8; chebi:57540), C21H26N7O14P2, charge -1, SMILES NC(=O)C1=CC=C[N+]([C@@H]2O[C@H](COP(=O)([O-])OP(=O)([O-])OC[C@H]3O[C@@H](N4C=NC5=C4N=CN=C5N)[C@H](O)[C@@H]3O)[C@@H](O)[C@H]2O)=C1
EC numbers: 1.3.1.0

The same reaction in each source database:
- ModelSEED rxn05446 (6-methyl-trans-hept-2-enoyl-ACP:NAD+ oxidoreductase (A-specific)): NADH + H+ + 6-methyl-trans-hept-2-enoyl-ACP = NAD + 6-methyl-heptanoyl-ACP
